Left side:
- xanthosine (inside): CHEBI:18107; formula C10H12N4O6, charge 0; SMILES O=c1[nH]c(=O)c2ncn([C@@H]3O[C@H](CO)[C@@H](O)[C@H]3O)c2[nH]1
- H(+) [hydron] (inside): CHEBI:15378; formula H, charge 1; SMILES [H+]
Right side:
- xanthosine (outside): CHEBI:18107; formula C10H12N4O6, charge 0; SMILES O=c1[nH]c(=O)c2ncn([C@@H]3O[C@H](CO)[C@@H](O)[C@H]3O)c2[nH]1
- H(+) [hydron] (outside): CHEBI:15378; formula H, charge 1; SMILES [H+]
Reaction SMILES (left to right): O=C1NC(=O)C2=C(N1)N([C@@H]1O[C@H](CO)[C@@H](O)[C@H]1O)C=N2.[H+]>>O=C1NC(=O)C2=C(N1)N([C@@H]1O[C@H](CO)[C@@H](O)[C@H]1O)C=N2.[H+]
Status: approved, transport across a membrane, chemically balanced.

Enzymes curated in Swiss-Prot (2 proteins, 2 organisms):
- Escherichia coli (strain K12): xapB, Xanthosine permease (P45562; physiological direction right-to-left; experimental; PMID:11466294)
- Leishmania donovani: NT2, Nucleoside transporter 2 (Q9NBV4; curator inference; PMID:17050001)

Literature: PMID:11466294

These participants make up RHEA:28939: xanthosine(in) + H(+)(in) = xanthosine(out) + H(+)(out)
Cross-references: EcoCyc TRANS-RXN-31; MetaCyc TRANS-RXN-31
